A drug

Properties:
Formula: C12H16N6O8
Exact mass: 372.1030
Mol weight: 372.29

Efficacy:
Diagnostic aid

Name of this drug: Relmapirazin (USAN/INN)
KEGG drug D11637

Comment:
Diagnostic fluorescent tracer agent to measure glomerular filtration rate (GFR)

Cross-references:
PubChem: 405226504
